Pathway figure: Activation of the PI3K/Akt pathway in cancer
Paper: Protein Kinase Signalling Networks in Cancer. John Brognard, et al. Curr Opin Genet Dev. ;21(1):4-11. PMC3038181, Figure 1
Text mining of the figure suggests these Homo sapiens genes: TRAF6, EGFR, GAB1, PTEN, PDK1, PTENP1, DEPTOR

Caption: Mechanisms of activation of the PI3K/Akt pathway in cancer. The traditional mechanism for activation of the PI3K/Akt pathway is illustrated for normal cells, where growth factors bind to their receptors (e.g. EGFR) to promote their activation and phosphorylation of targets, such as Gab1, creating phosphotyrosine-binding sites for proteins that contain SH2 domains, such as the regulatory subunit of PI3K, p85. Subsequent activation of PI3K initiates signalling through the pathway. Termination of signalling is accomplished by direct dephosphorylation of Akt by PP2A and PHLPP and elimination of the lipid second messenger PIP3 by the lipid phosphatase PTEN. Other mechanisms to suppress signalling through this pathway include DEPTOR and PTENP1. In cancer cells mutations in these kinases or phosphatases, coupled with decreased expression of negative regulators (DEPTOR and PHLPP) promotes hyper-activation of this pathway. Filled red shapes indicate negative regulators of the pathway.
